Agonism binding, α1-Adrenoreceptor leads to Increased cortisol
Key event relationship 3645, AOP-Wiki
Upstream event: Agonism binding, α1-Adrenoreceptor
Downstream event: Increased cortisol

Taxa (evidence): rat (high), human (high)
Life stages: Adult (high)
Sex: Male (high)

Part of:
- Binding of Alpha 1-Adrenergics to Agonists Leading to Depression (AOP 604)

Evidence collection:
A systematic literature search was conducted in databases such as PubMed, ScienceDirect, Scopus, and Web of Science to identify studies that investigated the relationship between alpha 1 adrenergic receptors and the agonists phenylephrine and/or methoxamine, and the correlation with increased cortisol and/or corticosterone in humans and animals.

Biological plausibility:
The relationship between activation of α1-adrenergic receptors and increased cortisol/corticosterone is biologically plausible because alpha-1 adrenergic receptors are widely expressed in central structures involved in stress control, including:
- Hypothalamus (paraventricular nucleus – PVN)
- Brainstem (ascending noradrenergic neurons)
- Autonomic response modulating regions
This distribution allows alpha-1 activation to function as a central excitatory signal associated with physiological stress, integrating sympathetic and neuroendocrine responses.
Agonists activate α1 receptors in hypothalamic and associated regions. This activation increases the activity of PVN neurons, promoting the release of CRH (corticotropin-releasing hormone). CRH stimulates the anterior pituitary, leading to the release of ACTH (adrenocorticotropic hormone). ACTH acts on the adrenal cortex, promoting increased cortisol levels in humans and corticosterone in animals.

Empirical evidence:
- Administration of methoxamine in humans has demonstrated significant activation of the hypothalamic-pituitary-adrenal axis, with increased ACTH and subsequent elevation of plasma cortisol in men, showing that stimulation of α1-adrenergic receptors can directly modulate glucocorticoid secretion (Al-Damluji, 1987);
- Alpha-1 adrenergic stimulation by methoxamine resulted in a consistent increase in cortisol, while pharmacological blockade of alpha-1 receptors reduced this response, reinforcing the functional role of these receptors in the control of the HPA axis in humans (Al-Damluji, 1987);
- It has been observed that the cortisol and ACTH response to methoxamine varies according to the circadian rhythm, being more intense in the morning, indicating that the sensitivity of the HPA axis to α1 stimulation is dependent on the basal physiological state (Naylor, 1988);
- Stimulation with methoxamine also confirmed direct modulation of the pituitary-adrenal axis, with a concomitant increase in ACTH and cortisol, reinforcing the participation of α1 receptors in human neuroendocrine regulation. (Radant, 1992)
- In experimental rat models, phenylephrine induced a significant increase in ACTH, leading to a subsequent elevation of corticosterone, demonstrating that activation of α1 receptors is sufficient to activate the complete HPA axis. (Proulx-Ferland, 1982);
- Further studies have shown that phenylephrine activates the HPA axis under both basal and stress conditions, with a consistent increase in corticosterone, indicating a relevant role of α1 receptors in the adaptive stress response (Gadek-Michalska, 2008);
- Methoxamine infusion induced a significant increase in plasma ACTH levels (peak at 75 min) and serum cortisol (peak at 120 min) in male volunteers, demonstrating that direct stimulation of alpha-1-adrenergic receptors strongly activates the HPA axis in humans (Delitala et al, 1994).

Known modulating factors:
Fator Modulador (FM) | Especificação MF | Efeito(s) no KER | Referência(s)
| | |

References:
- AL-DAMLUJI et al. Alpha-adrenergic stimulation of corticotropin secretion by a specific central mechanism in man. Neuroendocrinology, v. 45, n. 1, p. 68-76, 1987;
- AL‐DAMLUJI et al. The effect of alpha adrenergic manipulation on the 24 hour pattern of cortisol secretion in man. Clinical endocrinology, v. 26, n. 1, p. 61-66, 1987;
- NAYLOR et al. Circadian rhythm of adrenergic regulation of adrenocorticotropin and cortisol secretion in man. The Journal of Clinical Endocrinology & Metabolism, v. 67, n. 2, p. 404-406, 1988;
- RADANT et al. Neurohypophyseal and pituitary-adrenocortical responses to the alpha1 agonist methoxamine in humans. Neuroendocrinology, v. 55, n. 4, p. 361-366, 1992;
- PROULX-FERLAND, L.; BREAULT, M.; COTE, J. Alpha1-adrenergic stimulation of ACTH secretion in vivo in the rat. Progress in Neuro-Psychopharmacology and Biological Psychiatry, v. 6, n. 4-6, p. 433-438, 1982;
- GADEK-MICHALSKA, A.; BUGAJSKI, A. J.; BUGAJSKI, J. Prostaglandins and interleukin-1beta in the hypothalamic-pituitary-adrenal response to systemic phenylephrine under basal and stress conditions. Journal of physiology and pharmacology, v. 59, n. 3, p. 563-575, 2008;
- DELITALA, G. et al. Opioid peptide and α-adrenoceptor pathways in the regulation of the pituitary-adrenal axis in man. Journal of endocrinology, v. 141, n. 1, p. 163-168, 1994.